Organism: Homo sapiens
Source: CollecTRI2
Regulator class: transcription cofactor
Content: signed links from curated resources and from text mining of abstracts (ExTRI2); counts in brackets are statements of an increase or a decrease

Activated targets (24):
- SOCS3 (suppressor of cytokine signaling 3): ExTRI2 (2 up, 0 down); PMID 36162226
- TLR4 (toll like receptor 4): ExTRI2 (2 up, 0 down); PMID 34285657
- MAPK6 (mitogen-activated protein kinase 6): ExTRI2 (4 up, 0 down); PMID 36895010, 35228660
- SMAD3 (SMAD family member 3): ExTRI2 (3 up, 0 down); PMID 34382908
- AOC1 (amine oxidase copper containing 1): ExTRI2 (2 up, 0 down); PMID 37257820
- SDF4 (stromal cell derived factor 4): ExTRI2; PMID 36692102
- CPEB2 (cytoplasmic polyadenylation element binding protein 2): ExTRI2; PMID 34908514
- NFE2L2 (NFE2 like bZIP transcription factor 2): ExTRI2; PMID 36537855
- SIRT1 (sirtuin 1): ExTRI2 (2 up, 0 down); PMID 37309595
- PTBP1 (polypyrimidine tract binding protein 1): ExTRI2; PMID 37866478
- LINC00665 (long independently transcribed non-coding RNA 665): ExTRI2 (2 up, 0 down); PMID 32464546
- YAP1 (Yes1 associated transcriptional regulator): ExTRI2 (5 up, 0 down); PMID 30931936, 35307376
- FUT1 (fucosyltransferase 1 (H blood group)): ExTRI2; PMID 35402663
- POPDC1 (popeye domain cAMP effector 1): ExTRI2; PMID 34003551
- MMP9 (matrix metallopeptidase 9): ExTRI2; PMID 37309595
- BRD4 (bromodomain containing 4): ExTRI2; PMID 37496731
- XIST (X inactive specific transcript): ExTRI2; PMID 35402663
- IL6 (interleukin 6): ExTRI2; PMID 36261009
- FASN (fatty acid synthase): ExTRI2 (2 up, 0 down); PMID 37183512
- TRPM2 (transient receptor potential cation channel subfamily M member 2): ExTRI2 (2 up, 0 down); PMID 31887411
- FOS (Fos proto-oncogene, AP-1 transcription factor subunit): ExTRI2; PMID 37217464
- RRM2 (ribonucleotide reductase regulatory subunit M2): ExTRI2; PMID 34234118
- RNF14 (ring finger protein 14): ExTRI2 (2 up, 0 down); PMID 36482019
- HIF1A (hypoxia inducible factor 1 subunit alpha): ExTRI2 (2 up, 0 down); PMID 36775365, 33875793

Repressed targets (2):
- HMGB3 (high mobility group box 3): ExTRI2 (1 up, 1 down); PMID 32871048
- TP53 (tumor protein p53): ExTRI2; PMID 32676166

Targets with no sign in the literature, given a positive sign by the database's default rules (5):
- AIM2 (absent in melanoma 2): ExTRI2; PMID 38057891
- CDKN1A (cyclin dependent kinase inhibitor 1A): ExTRI2; PMID 23128393
- GRIN1 (glutamate ionotropic receptor NMDA type subunit 1): ExTRI2; PMID 23416048
- LIMK1 (LIM domain kinase 1): ExTRI2; PMID 35933883
- RELA (RELA proto-oncogene, NF-kB subunit): ExTRI2; PMID 37183512

Regulator: TAF15 (TATA-box binding protein associated factor 15)
